Relations of Homo sapiens Gly-Leu in Recon X, through Pathway Commons
Pathway Commons derived these pairs by rule from the database's reactions. Any PMIDs belong to those reactions, and may not test the pair.

Gly-Leu is produced from L-leucine [PMID 964683, 4074331]; glycine [PMID 964683, 4074331].
Gly-Leu is used to produce L-leucine [PMID 964683, 4074331]; glycine [PMID 964683, 4074331].